Potassium channel subfamily K member 2 (gene Kcnk2, UniProt Q8HY88, BMDBP02637)

Organism: Bos taurus
Type: enzyme
General function: Inorganic ion transport and metabolism

Associated metabolites:
Potassium